A pathway in Homo sapiens.

How the pathway is wired:
- (TNF, TNFRSF1A) -> TRAF6
- TRAF6 -> CHUK
- CHUK -| IKBKB
- IKBKB -| (NFKB1, RELA, REL, NFKB2, RELB)
- (NFKB1, RELA, REL, NFKB2, RELB) -> (NFKB1, RELA, REL, NFKB2, RELB)
- (NFKB1, RELA, REL, NFKB2, RELB) -> Proliferation (VEGFA, CCND1)
- (NFKB1, RELA, REL, NFKB2, RELB) -> Inflammation (CSF2, IL8 (CXCL8), IL6, IL1B, IL1A, IL2, TNF, PTGS2, ICAM1, VCAM1, CXCL2, CD40LG, SELE)
- (NFKB1, RELA, REL, NFKB2, RELB) -> Angiogenesis (MMP3, MMP9, VEGFA, MMP2, MMP1, PTGS2)
- (NFKB1, RELA, REL, NFKB2, RELB) -> Survival (PTGS2, CFLAR, BIRC2, BIRC5, BIRC3, BCL2A1, BCL2L2)
- (ROS, Hypoxia) -| EGLN2
- (ROS, Hypoxia) -> CHUK
- EGLN2 -| CHUK

Members (35): CSF2, CXCL8, IL6, IL1B, IL1A, IL2, VEGFA, CCND1, TNF, EGLN2, IKBKB, CHUK, NFKB1, RELA, REL, NFKB2, TRAF6, PTGS2, ICAM1, VCAM1, CXCL2, CD40LG, SELE, TNFRSF1A, RELB, CFLAR, BIRC2, BIRC5, BIRC3, BCL2A1, BCL2L2, MMP3, MMP9, MMP2, MMP1

Compounds: ROS

Pathway name: Photodynamic therapy-induced NF-kB survival signaling
Organism: Homo sapiens. WikiPathways WP3617.
Classified as: altered regulatory pathway; cancer

Photodynamic therapy may induce a pro-inflammatory and angiogenic response mediated by NF-κB.


Proteins on this pathway have targeted assays available via the CPTAC Assay Portal.

Diagram labels: Gene transcription
References:
- Weijer R et al. (2015) Low-power photodynamic therapy induces survival signaling in perihilar cholangiocarcinoma cells. BMC Cancer. PMID 26705830
- Broekgaarden M et al. (2015) Tumor cell survival pathways activated by photodynamic therapy: a molecular basis for pharmacological inhibition strategies. Cancer Metastasis Rev. PMID 26516076